# N1b-N2b:*-*:C8y+O1b-C8y+O3a
KEGG reaction class RC01361 (atom-type changes at the reaction centre, the different atoms and the matched atoms)

Substrate-product pairs
- 1-Nitrosonaphthalene / N-Hydroxy-1-aminonaphthalene
- Hydroxylaminobenzene / Nitrosobenzene

Reactions
- 1-Nitrosonaphthalene <=> N-Hydroxy-1-aminonaphthalene (R07029)
- Nitrosobenzene + NADPH + H+ <=> Hydroxylaminobenzene + NADP+ (R05400)

Pathways
- Aminobenzoate degradation (rn00627)
- Metabolism of xenobiotics by cytochrome P450 (rn00980)
- Microbial metabolism in diverse environments (rn01120)

Orthologs
- nitrobenzene nitroreductase [EC:1.7.1.16] (K15057)
